OST4: pathway-derived functional interactions
Reactome functional interaction network. Organism: Homo sapiens.

- OST4 is functionally linked, without direction, to [same complex] DAD1, DDOST, MAGT1, OSTC, RPN1, RPN2, STT3A, STT3B, TMEM258, TUSC3.